Irag1 (MGI:MGI:1338023)
Organism: Mus musculus
Type: Gene Ontology causal activity model

Annotated activities:
- Irag1 acts causally upstream of or within relaxation of vascular associated smooth muscle (occurs in aorta smooth muscle) [PMID 15483626]
- Irag1 acts causally upstream of or within negative regulation of smooth muscle contraction (occurs in intestine smooth muscle) [PMID 15483626]
- Irag1 acts causally upstream of or within phosphatidylinositol-mediated signaling (occurs in aorta smooth muscle) [PMID 15483626]
- Irag1 acts causally upstream of or within phosphatidylinositol-mediated signaling (occurs in intestine smooth muscle) [PMID 15483626]
- Irag1 has protein binding; input Prkg1; occurs in smooth muscle cell [PMID 15483626]
- Irag1 has protein binding; input Itpr1; occurs in smooth muscle cell [PMID 15483626]